MNXR197815: D-ribose aldose-ketose-isomerase

Reaction: D-ribose = alpha-D-ribulose
Mass and charge balanced.
EC numbers: 5.3.1.20 (ribose isomerase)

The same reaction in each source database:
- KEGG R01081 (D-ribose aldose-ketose-isomerase): D-Ribose <=> D-Ribulose
- ModelSEED rxn00798 (D-ribose aldose-ketose-isomerase; D-Ribose ketol-isomerase; R01081): D-Ribose = D-Ribulose
